Thoc2: innate immunity interactions
Curated in InnateDB. Organism: Mus musculus.

- Eed interacts with Thoc2 (physical association). coimmunoprecipitation, stem cell, embryo, PMID 24457600; affinity chromatography technology, PMID 24457600